Pathway figure: Mms2-Ubc13-dependent and -independent roles of Rad5 in lesion bypass
Paper: Mms2-Ubc13-Dependent and -Independent Roles of Rad5 Ubiquitin Ligase in Postreplication Repair and Translesion DNA Synthesis in Saccharomyces cerevisiae . Venkateswarlu Gangavarapu, et al. Mol Cell Biol. 2006 Oct;26(20):7783-7790. PMC1636848, F5
Text mining of the figure suggests these Homo sapiens genes: SHPRH, TENT4A, FUS, ERVW-4, DNAH8, NECTIN1, NR1I2, ATP6AP2

Caption: Mms2-Ubc13-dependent and -independent roles of Rad5 in lesion bypass. (Left) Rad5 functions in PRR as a ubiquitin (Ub) ligase in conjunction with Mms2-Ubc13. As a ubiquitin ligase, Rad5 promotes the polyubiquitylation of PCNA at lysine 164 by binding PCNA as well as the Mms-Ubc13 complex and thereby activating the PRR pathway. Also shown is the requirement of Rad5 ATPase in PRR. (Right) Rad5 function in TLS does not depend upon Mms2-Ubc13. Rad5 is proposed to modulate TLS in two separate ways: one dependent upon its ubiquitin ligase function and the other independent of it. As a ubiquitin ligase, Rad5 could affect Rad6-Rad18-dependent ubiquitylation of TLS Pols; in addition, by binding to both the inserter and the extender Pols, Rad5 could coordinate the action of the two Pols via a direct structural involvement.
